Ligand: beta-D-Glucosamine
Organism: Homo sapiens

Receptors in cell-cell communication lists:
1. TLR4 (Toll-like receptor 4): listed by MetaLinksDB; metabolite binding; score 800